4-methylthiobutanonitrile oxide (cpd23389) in ModelSEED biochemistry

formula C5H11NO2S, charge 0, mass 131.0; SMILES CSCCCC[N+](=O)[O-]; InChIKey MKUMSCNFIQTNBA-UHFFFAOYSA-N

Synonyms: 1-(methylsulfanyl)-4-aci-nitrobutane; 4-(methylsulfanyl)butan-1-ylideneazinate

MetaCyc CPD-12389

Formed in:
- O2 + 4-Methylthiobutanaldoxime + Reduced flavin <=> H2O + H+ + Flavin + 4-methylthiobutanonitrile oxide (rxn46000)
Consumed in:
- NADPH + H+ + 4-methylthiobutanonitrile oxide => H2O + NADP + 4-Methylthiobutanaldoxime (rxn21796)
- GSH + 4-methylthiobutanonitrile oxide => H2O + 4-methylthiobutylhydroximoyl-glutathione (rxn21811)